Organism: Homo sapiens

Regulation collected from pathway and interaction resources:
Signalling regulators without a cited paper, each activates [this gene product]: PIK3CG [Wang]

Intercellular roles and location: intracellular, receptor, transmembrane, transmembrane predicted

Target: LETMD1
Identifier: Q6P1Q0
Protein name: LETM1 domain-containing protein 1